theobromine biosynthesis I

Source: MetaCyc pathway diagram

Identifier: PWY-5039

Processes:
1. SAM + xanthosine => SAH + 7-methylxanthosine
   catalysed by: 7-methylxanthosine synthase
2. 7-methylxanthosine + H2O => D-ribofuranose + H+ + 7-methylxanthine
   catalysed by: N-methyl nucleosidase (inhibited by EDTA, 7-methylhypoxanthine, 7-methylxanthine)
3. 7-methylxanthine + SAM => theobromine + SAH + H+
   catalysed by: caffeine synthase; theobromine synthase [cytoplasm]; theobromine synthase
